Ddx50: innate immunity interactions
Curated in InnateDB. Organism: Mus musculus.

- Complex of 291 interactors (physical association; G3bp1 rna, Mug1 rna, Sepsecs rna, Kif24 rna, Rtn3 rna, Tmem210 rna, Bpifb5 rna, Bcas1 rna, Mamld1 rna, 4933411K16Rik rna, Mfge8 rna, Tead3 rna, Cope rna, P4htm rna, Dnttip1 rna, Rab11fip2 rna, Dnajc10 rna, Src rna, Fbxo28 rna, Fstl4 rna, Mrpl15 rna, Zc3h10 rna, Mob3b rna, Mt4 rna, Bdkrb1 rna, Hmox1 rna, 6030452D12Rik rna, Ubr3 rna, Ikbke rna, Ctnna1 rna, Dcaf7 rna, Kndc1 rna, Camk1g rna, Dcaf5 rna, Hira rna, Ranbp2 rna, Kpnb1 rna, Mink1 rna, BC025446 rna, 1700019G17Rik rna, Ddx17 rna, Taar9 rna, Pgf rna, Mapk8ip2 rna, Rps2 rna, Slc25a4 rna, Chid1 rna, Slc25a1 rna, Pycrl rna, Tmprss3 rna, Gm6460 rna, Draxin rna, Tnxb rna, Fus rna, Rangap1 rna, Stk17b rna, Gtpbp6 rna, Fgfr4 rna, Miox rna, 2310061C15Rik rna, Tnrc6c rna, Nlrc5 rna, Epn1 rna, Dlst rna, Neu1 rna, Asb13 rna, Rere rna, Luc7l2 rna, Srsf1 rna, Ccnc rna, Ebf4 rna, Chd4 rna, Mknk2 rna, Hadh rna, Scarf2 rna, 2310036O22Rik rna, Acsf2 rna, Cxcr4 rna, Ddi2 rna, Mtch2 rna, Zfp692 rna, Ifngr2 rna, March6 rna, Rundc3a rna, Snhg3 rna, Kpna2 rna, Sox15 rna, BC005537 rna, Hdac10 rna, Pcsk7 rna, Npm3 rna, Pfkl rna, Gabarap rna, Serpina10 rna, Ddx51 rna, Sdk2 rna, Csnk1g2 rna, Pi4ka rna, Rnf115 rna, Sumo3 rna, Gnpat rna, Masp2 rna, Tbrg4 rna, Vamp2 rna, Sdf2l1 rna, Alg9 rna, Cth rna, Parvg rna, Tssk5 rna, Sh3rf1 rna, Zranb2 rna, Sec24c rna, Recql5 rna, Psmd6 rna, Parl rna, Rsl24d1 rna, Rnf5 rna, Mdn1 rna, Rab4b rna, Rexo1 rna, Thumpd3 rna, Atp13a2 rna, Pou2af1 rna, Timm23 rna, Chd3 rna, Tmbim6 rna, Ifrd2 rna, Srsf5 rna, Gnas rna, Smg5 rna, Hnrnpab rna, Mal rna, Pex19 rna, Srpr rna, Rnf4 rna, Olfr1163 rna, Traf2 rna, Bap1 rna, Aspa rna, Shisa5 rna, Acaca rna, Ddx50 rna, Olfr684 rna, Rbx1 rna, Coq6 rna, Dtnb rna, Eif4g1 rna, Morc2a rna, Opn5 rna, Anapc2 rna, Lrrc33 rna, Rabggtb rna, Pdia6 rna, Tcf3 rna, Glt8d1 rna, Wdr61 rna, Inhbb rna, Adnp2 rna, Ilf3 rna, Ubp1 rna, Ranbp3 rna, R3hdm1 rna, Mcm7 rna, Xrn2 rna, Hiat1 rna, Mcm4 rna, Pa2g4 rna, P2rx4 rna, Dand5 rna, Slc29a1 rna, Elovl1 rna, Ccna2 rna, Rbm38 rna, Dtymk rna, Appbp2 rna, ORF61 rna, Mef2d rna, Mkrn1 rna, Tkt rna, Ddx49 rna, Dgkz rna, Amy1 rna, Nat10 rna, Ankzf1 rna, Cabin1 rna, Ptp4a2 rna, Lactb2 rna, Pml rna, Imp3 rna, Polr2d rna, Bst2 rna, Emd rna, 2010204K13Rik rna, D4Wsu53e rna, Lrrc71 rna, Rcl1 rna, Arhgap23 rna, Ahcy rna, Bhlhe40 rna, Cyb5r1 rna, Bag3 rna, Ivns1abp rna, Lphn1 rna, Ak2 rna, Spcs3 rna, Tug1 rna, Nedd8 rna, B4galt1 rna, Pitpnm2 rna, 2410001C21Rik rna, Actc1 rna, Rasal1 rna, Rnf123 rna, TDPOZ1 rna, 1300001I01Rik rna, Xrcc6bp1 rna, Rer1 rna, Cyb5b rna, Pcnp rna, Stmn1 rna, Nup62 rna, Gna11 rna, Ncapd2 rna, Dpp7 rna, Vipas39 rna, Arfgap1 rna, Cd72 rna, Mll2 rna, Klhdc2 rna, Mll3 rna, Rmnd1 rna, 2810008D09Rik rna, Wdr77 rna, Slc35c2 rna, Tlk2 rna, Pdcd6 rna, Irf3 rna, Rgl2 rna, Rrnad1 rna, Clk1 rna, BC005624 rna, Zcchc17 rna, Fermt3 rna, Dync1li1 rna, Ing4 rna, Ace rna, Mettl22 rna, Tef rna, Dnaja3 rna, Pafah1b3 rna, Pdcd11 rna, Atp2a1 rna, Sall1 rna, Ctsa rna, Atg4d rna, Rbm6 rna, Slc25a12 rna, Psmb7 rna, Dctn2 rna, Ino80 rna, Chtop rna, Fbxl3 rna, Bmi1 rna, Csnk1d rna, Arl1 rna, Clcn4-2 rna, Tuba3a rna, Oxct1 rna, Trim25 rna, Tbc1d23 rna, Pnp rna, Mbtd1 rna, Trim11 rna, Akt3 rna, Kif1c rna, Prpsap1 rna, Smap2 rna, Larp1 rna, Olfr456 rna, Supt4h1 rna, Spata2 rna, Uhrf1bp1l rna, Sae1 rna). rna immunoprecipitation, B cell, spleen, PMID 23553835
- Eed interacts with Ddx50 (physical association). coimmunoprecipitation, stem cell, embryo, PMID 24457600; affinity chromatography technology, PMID 24457600